Reaction: glycine betaine:[Co(I) glycine betaine-specific corrinoid protein] Co-methyltransferase
KEGG reaction R12787

Equation:
Betaine + Co(I) corrinoid protein <=> N,N-Dimethylglycine + Methyl-Co(III) corrinoid protein

Compounds:
Betaine (C00719, C5H11NO2)
N,N-Dimethylglycine (C01026, C4H9NO2)
Methyl-Co(III) corrinoid protein (C06020, C20H3CoN4R21)
Co(I) corrinoid protein (C06021, C19CoN4R21)

Substrate-product pairs:
Betaine / N,N-Dimethylglycine (RC00496)
Methyl-Co(III) corrinoid protein / Co(I) corrinoid protein (RC01144)

Pathways:
Glycine, serine and threonine metabolism (map00260)
Metabolic pathways (map01100)

Enzymes:
glycine betaine---corrinoid protein Co-methyltransferase (EC 2.1.1.376)

Orthologs:
glycine betaine---corrinoid protein Co-methyltransferase (mtgB, K25220)

Cross-references:
RHEA: 65999
